Organism: Lactobacillus casei ATCC 334
Source: RegPrecise 3
Regulator type: RNA regulatory element
Size: 1 genes in 1 operons
Method: comparative genomics reconstruction; positions are relative to the first gene's start codon

Regulated operons:
- argS. Element: ATAAGGTTCTGTGAG... at -218 (score 44). Genes: argS (LSEI_1728): Arginyl-tRNA synthetase (EC 6.1.1.19).

Regulon: T-box(Arg) regulon
Biological process: Amino acid metabolism
Effector: Arg-tRNA
Regulator family: RF00230
Regulog: T-box(Arg) - Lactobacillaceae
